CD274-PDCD1 complex
Homo sapiens, CORUM

PDCD1 (PD-1) is an immunoinhibitory receptor expressed by activated T cells, B cells, and myeloid cells. Formation of the CD274-PDCD1 complex inhibits CD3-mediated T cell proliferation.

Synonyms: PD-1-PD-L1 complex
Functions: negative regulation of activated T cell proliferation
Disease: CD274 is usually upregulated on the surface of multiple tumor cells to mediate immune tolerance through the interaction with inhibitory PDCD1 (PD-1) molecule. PDCD1 targeting therapeutic antibodies such as atezolizumab block the formation of the CD274-PDCD1 complex to restore tumor-specific T cell reactivity, without mediating antibody-dependent cell-mediated cytotoxicity (PMID: 27573173).
Drugs: Using X-ray christallography experiments, it was shown that atezolizumab and durvalumab inhibit the formation of the CD274-PDCD1 complex (PMID: 28717238). Using X-ray christallography experiments, it was shown that avelumab inhibits the formation of the CD274-PDCD1 complex (PMID: 27573173).
Cell line: in vitro
Purification: surface plasmon resonance
Reference: PMID 11015443

Subunits (2):
- PDCD1 (programmed cell death 1): Programmed cell death protein 1
- CD274 (CD274 molecule): Programmed cell death 1 ligand 1
